Reaction catalysed:
- 2-hydroxyethane-1-sulfonate = acetaldehyde + sulfite + H(+)
Rhea reactions: 2-hydroxyethane-1-sulfonate = acetaldehyde + sulfite + H(+) (RHEA:60452)
Pathways recorded on its proteins:
- Organosulfur degradation; alkanesulfonate degradation (4)

Swiss-Prot proteins (4 in 4 organisms):
- Bilophila wadsworthia (strain 3_1_6): islA (E5Y378)
- Desulfovibrio desulfuricans (strain ATCC 27774 / DSM 6949 / MB): islA (B8J0R1)
- Nitratidesulfovibrio vulgaris (strain ATCC 29579 / DSM 644 / CCUG 34227 / NCIMB 8303 / VKM B-1760 / Hildenborough) (Desulfovibrio vulgaris): iseG (Q727N1)
- Oleidesulfovibrio alaskensis (strain ATCC BAA-1058 / DSM 17464 / G20) (Desulfovibrio alaskensis): islA (Q312S2)

This is EC 4.4.1.38, isethionate sulfite-lyase.
Class: Lyases (EC 4.-.-.-) > Carbon-sulfur lyases (EC 4.4.-.-) > Carbon-sulfur lyases (EC 4.4.1.-)
Comments:
- The enzyme, characterized from the human gut bacterium Bilophila wadsworthia, participates in a taurine degradation pathway that leads to sulfide production.
- The active form of the enzyme contains a glycyl radical that is generated by a dedicated activating enzyme via chemistry involving S-adenosyl-L-methionine (SAM) and a [4Fe-4S] cluster.
